Sco-GEM: Aminobenzoate degradation
Organism: Streptomyces coelicolor A3(2)
11 reactions and 11 genes.
The model file names no subsystems; reactions are grouped by the subsystem or pathway that their identifiers have in BiGG, VMH, KEGG or MetaCyc, so a group may be only a fragment of its pathway.

1. 4-nitrophenol 2-monooxygenase (4NIPHOM), EC 1.14.13.29
   4-nitrophenol + 2 H+ + NADH + O2 => 4-nitrocatechol + H2O + NAD+  (cytoplasm)
   Genes: G_SCO4280 [SCO4280]

2. Acylamide aminohydrolase (AAAHYD), EC 3.5.1.4
   benzamide + H2O <=> benzoate + Ammonium  (cytoplasm)
   Genes: G_SCO6344 [SCO6344] or G_SCO7601 [SCO7601]

3. acetate CoA-transferase (ACTCOAT2), EC 2.8.3.8
   3-hydroxy-5-oxohexanoyl-CoA + Acetate => 3-hydroxy-5-oxohexanoate + Acetyl-CoA  (cytoplasm)
   Genes: SCO6702

4. 2-aminobenzoate-CoA ligase;anthranilate-CoA ligase;anthranilate-coenzyme A ligase (AMBCOAL), EC 6.2.1.32
   Anthranilate + ATP + CoA => AMP + anthraniloyl-CoA + Diphosphate  (cytoplasm)
   Genes: StBAC16H6.18c [SCO5983]

5. 2-amninobenzoyl-CoA monooxygenase/reductase (NADH) (2ABZMOx), EC 1.14.13.40
   anthraniloyl-CoA + 2 H+ + 2 NADH + O2 => 2-amino-5-oxocyclohex-1-enecarboxyl-CoA + H2O + 2 NAD+  (cytoplasm)
   Genes: G_SCO7285 [SCO7285] or G_SCO1109 [SCO1109] or G_SCO5980 [SCO5980]

6. 2-amninobenzoyl-CoA monooxygenase/reductase (NADPH) (2ABZMOy), EC 1.14.13.40
   anthraniloyl-CoA + 2 H+ + 2 NADPH + O2 => 2-amino-5-oxocyclohex-1-enecarboxyl-CoA + H2O + 2 NADP+  (cytoplasm)
   Genes: G_SCO7285 [SCO7285] or G_SCO1109 [SCO1109] or G_SCO5980 [SCO5980]

7. anthranilate dioxygenase (NADH) (ANTDIOx), EC 1.14.12.1
   Anthranilate + 3 H+ + NADH + O2 => CATECHOL + CO2 + NAD+ + Ammonium  (cytoplasm)
   Genes: G_SCO7117 [SCO7117]

8. anthranilate dioxygenase (NADPH) (ANTDIOy), EC 1.14.12.1
   Anthranilate + 3 H+ + NADPH + O2 => CATECHOL + CO2 + NADP+ + Ammonium  (cytoplasm)
   Genes: G_SCO7117 [SCO7117]

9. benzoylformate carboxy-lyase (BFORCL), EC 4.1.1.7
   H+ + phenylglyoxylate => benzaldehyde + CO2  (cytoplasm)
   Genes: G_SCO7437 [SCO7437]

10. p-hydroxybenzoylformate carboxy-lyase;benzoylformate decarboxylase (BFORMDC), EC 4.1.1.7
   4-Hydroxyphenylglyoxylate + H+ => 4-hydroxybenzaldehyde + CO2  (cytoplasm)
   Genes: G_SCO7437 [SCO7437]

11. gallate decarboxylase (GADECARB), EC 4.1.1.59
   gallate + H+ <=> CO2 + pyrogallol  (cytoplasm)
   Genes: G_SCO4492 [SCO4492]